MNXR150122: flavonoid,NADPH:oxygen oxidoreductase (3'-hydroxylating)

Reaction: (2S)-liquiritigenin + H(+) + O2 + NADPH = butin + NADP(+) + H2O
Mass and charge balanced.
EC numbers: 1.14.13.21 (Transferred entry: 1.14.14.82)

The same reaction in each source database:
- ModelSEED rxn07792 (flavonoid,NADPH:oxygen oxidoreductase (3'-hydroxylating); R08002): NADPH + O2 + H+ + Liquiritigenin = H2O + NADP + Butin
